Glyburide
Drosophila melanogaster, Comparative Toxicogenomics Database, MeSH D005905

Interactions in context:
- Glyburide binds to and affects the activity of SUR protein (PMID 15262279)
- SUR protein affects the reaction [Glyburide results in decreased abundance of Chitin] (PMID 15262279)
